Biosynthetic pathway of the main polyphenols (caffeic acid, chlorogenic acid, rutin, and luteolin) in Taraxacum antungense
The basic helix-loop-helix transcription factor TabHLH1 increases chlorogenic acid and luteolin biosynthesis in Taraxacum antungense Kitag. Qun Liu, et al. Hortic Res. 2021;8:195. PMC8408231, F1

Phenylalanine ammonia-lyase (PAL); cinnamate 4-hydroxylase (C4H); 4-coumarate-CoA ligase (4CL); Coumarate 3-hydroxylase (C3H); 5-O-(4-coumaroyl)-D-quinate 3′-monooxygenase (C3′H); hydroxycinnamoyl-coenzyme (Co)A shikimate/quinate hydroxycinnamoyl transferase (HCT); hydroxycinnamoyl-CoA quinate hydroxycinnamoyl transferase (HQT); caffeoylshikimate esterase (CSE); UDP-glucosyltransferase (UGT84); Chalcone synthase (CHS); flavonoid synthase (FNS); Chalcone isomerase (CHI); and hydroxycinnamoyl D-glucose quinate hydroxycinnamoyl transferase (HCGQT). Three arrows indicate multi-steps & routes. Blue indicates what has been reported in this article, and gray indicates information from other plants
